Aebp1 (MGI:MGI:1197012)
GO-CAM causal activity model. Organism: Mus musculus.

Annotated activities:
- Aebp1 has RNA polymerase II transcription regulatory region sequence-specific DNA binding [direct assay: PMID 7477299]
- Aebp1 has carboxypeptidase activity [direct assay: PMID 7477299]
- Aebp1 acts causally upstream of or within regulation of DNA-templated transcription [direct assay: PMID 7477299]